Curated chemical-gene interactions, Comparative Toxicogenomics Database
Organism: organism not stated

The compound affects the expression of:
- PLAUR, SERPINE1 (PMID 21788198)

The compound results in decreased expression of:
- CCL2 (PMID 21788198)

The compound results in decreased activity of protein:
- TEK (PMID 21788198)

Compound: abamectin (MeSH C048324)
